A KEGG reference pathway (all organisms)

## Compounds
- Prostaglandin H2 (C00427)
- S 1033 (C15450)

The pathway described above: Prostaglandins
KEGG reference pathway map07035
Class: Pathway map

## Related pathways
- Eicosanoids (map07034)

## References
- Fukai S. [New Drugs Today (6th ed)] (In Japanese) Jiho (1995)
- David AW et al. Foye's Principles of Medicinal Chemistry (5th ed) Lippincott Williams & Wilkins (2002)
- Hardman JG et al. Goodman & Gilman's The Pharmacological Basis of Therapeutics (10th ed) McGraw-Hill (2001)
- Walter S. Drug Discovery: A History Wiley (2005)
- Japan Pharmaceutical Association (ed). [Face of Medecine: Structure Activity Relationship] (In Japanese) Yakuji Nippo (1999)
- Tanaka C and Kato R (eds). [New Pharmacology (4th ed)] (In Japanese) Nankodo (2002)
- Collins PW and Djuric SW. Synthesis of therapeutically useful prostaglandin and prostacyclin analogs. Chem Rev 93:1533-1564 (1993) doi:10.1021/cr00020a007
- Igarashi R and Mizushima Y. New lipo-PGE1 using a stable prodrug of prostaglandin E1 (PGE1). Adv Drug Deliv Rev 20:189-194 (1996) doi:10.1016/0169-409X(95)00117-P
- Sharif NA et al. Human trabecular meshwork cell responses induced by bimatoprost, travoprost, unoprostone, and other FP prostaglandin receptor agonist analogues. Invest Ophthalmol Vis Sci 44:715-21 (2003) doi:10.1167/iovs.02-0323
- Nguyen QH. The role of prostaglandin analogues in the treatment of glaucoma in the 21st century. Int Ophthalmol Clin 44:15-27 (2004) doi:10.1097/00004397-200404420-00004
- PubMed ids linked to this entry: 12556403, 15087728
